NFYC (nuclear transcription factor Y, gamma)
Signalling relations curated in SPIKE. Organism: Homo sapiens.

Member of: NF-Y (complex); NFY (complex)
Interacts with: SREBF2 (Y2H) [PMID 20936779]; SP1 (Y2H) [PMID 20936779]; LMO4 (Y2H) [PMID 20936779]; DST (Y2H) [PMID 20936779]; ATF6 (Y2H) [PMID 20936779]; ARID2 (Y2H) [PMID 20936779]; ADNP2 (Y2H) [PMID 20936779]; NFYB (Y2H) [PMID 12401788, 17145710]; BICRAL (Y2H) [PMID 20936779]; POGZ (Y2H) [PMID 20936779]; DR1 (Y2H) [PMID 20936779]; USF3 (Y2H) [PMID 20936779]; CSN2 (Y2H) [PMID 20936779]; CIC (Y2H) [PMID 20936779]; BICRA (Y2H) [PMID 20936779]; NFYA (Y2H) [PMID 17145710]; ZDHHC17 (Y2H) [PMID 20936779]; SMAD2 [PMID 12023901]; SMAD3 [PMID 12023901]